ketogenesis

Organisms with evidence: Pseudomonas simiae, Homo sapiens, Enterococcus faecalis, Clostridium kluyveri, Cupriavidus necator, Metallosphaera sedula, Escherichia coli str. K-12 substr. MG1655, Cereibacter sphaeroides, Clostridium acetobutylicum ATCC 824, Methylibium petroleiphilum PM1, Saccharomyces cerevisiae, Arabidopsis thaliana, Methanothermococcus thermolithotrophicus, Mycosarcoma maydis, Haloferax volcanii, Pseudomonas sp. 'mevalonii', Pseudomonas aeruginosa PAO1
Source: MetaCyc

Identifier: PWY66-367
Synonyms: acetoacetate biosynthesis; ketone body synthesis
Pathway class: Other
Expected taxonomic range: Chordata

Reactions in order:
1. 2 acetyl-CoA <=> acetoacetyl-CoA + coenzyme A (EC 2.3.1.16, 2.3.1.9; ACETYL-COA-ACETYLTRANSFER-RXN)
   enzyme: acetyl-CoA C-acetyltransferase [Pseudomonas simiae], encoded by PS417_10515 (A0A1N7U0F8)
   enzyme: acetyl-CoA acetyltransferase [Homo sapiens], encoded by ACAT1 (P24752); activated by Na+ (allosteric), K+ (allosteric)
   enzyme: acetyl-CoA C-acetyltransferase [Enterococcus faecalis], encoded by mvaE (Q9FD70); inhibited by coenzyme A (competitive)
   enzyme: acetyl-CoA acetyltransferase [Clostridium kluyveri], encoded by thlA1 (A5N3I5); cofactors: L-selenomethionine
   enzyme: acetyl-CoA C-acetyltransferase, gene not recorded (protein acetyl-CoA C-acetyltransferase monomer)
   enzyme: acetyl-CoA acetyltransferase [Cupriavidus necator], encoded by phbA (H16_A1438)
   enzyme: acetyl-CoA C-acetyltransferase [Cupriavidus necator], encoded by bktB (H16_A1445)
   enzyme: acetoacetyl-CoA β-ketothiolase [Metallosphaera sedula], encoded by Msed_0656 (A4YEH9)
   enzyme: acetoacetyl-CoA thiolase, gene not recorded
   enzyme: acetyl-CoA acetyltransferase [Escherichia coli], encoded by atoB (b2224); inhibited by acetoacetyl-CoA; located in cytosol
   enzyme: acetyl-CoA acetyltransferase [Cereibacter sphaeroides], encoded by phaA (Q3IZW1)
   enzyme: acetyl-CoA acetyltransferase [Homo sapiens], encoded by ACAT2 (Q9BWD1)
   enzyme: acetyl-CoA acetyltransferase [Clostridium acetobutylicum], encoded by thl (CA_C2873); inhibited by iodoacetamide, 5,5'-dithio-bis-2-nitrobenzoate, coenzyme A (competitive), ATP, butanoyl-CoA; located in cytosol
   enzyme: acetyl-CoA C-acetyltransferase [Methylibium petroleiphilum PM1], encoded by Mpe_A3367 (A2SL81)
   enzyme: acetyl-CoA acetyltransferase [Saccharomyces cerevisiae], encoded by ERG10 (YPL028W); located in cytoplasm
   enzyme: acetyl-CoA acetyltransferase [Arabidopsis thaliana], encoded by AACT2, AACT1
   enzyme: acetyl-CoA acetyltransferase [Methanothermococcus thermolithotrophicus], encoded by mvaE (A0A384E138)
2. acetoacetyl-CoA + H2O + acetyl-CoA <=> H+ + coenzyme A + (S)-3-hydroxy-3-methylglutaryl-CoA (EC 2.3.3.10; HYDROXYMETHYLGLUTARYL-COA-SYNTHASE-RXN)
   enzyme: hydroxymethylglutaryl-CoA synthase [Homo sapiens], encoded by HMGCS1 (Q01581), HMGCS2 (P54868)
   enzyme: hydroxymethylglutaryl-CoA synthase [Enterococcus faecalis], encoded by mvaS (Q9FD71); cofactors: Mg2+
   enzyme: hydroxymethyl glutaryl-CoA synthase [Ustilago maydis], encoded by Hcs1 (UMAG_05362)
   enzyme: hydroxymethylglutaryl-CoA synthase [Saccharomyces cerevisiae], encoded by hmgS (YML126C); inhibited by Cd2+, 2-bromoacetyl CoA, acetoacetyl-CoA (competitive), (S)-3-hydroxy-3-methylglutaryl-CoA (competitive), phenylarsenious oxide, coenzyme A, N-ethylmaleimide, p-chloromercuribenzoate, arsenite
   enzyme: hydroxymethylglutaryl CoA synthase [Arabidopsis thaliana], encoded by BAP1 (At4g11820)
   enzyme: hydroxymethylglutaryl-CoA synthase [Haloferax volcanii], encoded by hmgB (HVO_2419)
   enzyme: hydroxymethylglutaryl-CoA synthase [Methanothermococcus thermolithotrophicus], encoded by hmgS (A0A384E143)
3. (S)-3-hydroxy-3-methylglutaryl-CoA => acetoacetate + acetyl-CoA (EC 4.1.3.4; HYDROXYMETHYLGLUTARYL-COA-LYASE-RXN)
   enzyme: hydroxymethylglutaryl-CoA lyase [Pseudomonas mevalonii], encoded by mvaB (P13703); cofactors: Mg2+, Cu2+, Mn2+; inhibited by o-phenanthroline; located in cytosol
   enzyme: hydroxymethylglutaryl-CoA lyase [Homo sapiens], encoded by HMGCL (P35914); located in mitochondrial lumen
   enzyme: hydroxymethylglutaryl-CoA lyase [Pseudomonas aeruginosa], encoded by liuE (PA2011)
4. acetoacetate + NADH + H+ <=> (R)-3-hydroxybutanoate + NAD+ (EC 1.1.1.30; 3-HYDROXYBUTYRATE-DEHYDROGENASE-RXN)
   enzyme: 3-hydroxybutyrate dehydrogenase type 2 [Homo sapiens], encoded by BDH2 (UNQ6308/PRO20933)
   enzyme: 3-hydroxybutyrate dehydrogenase [Homo sapiens], encoded by BDH1 (Q02338); located in mitochondrial lumen, mitochondrion
5. acetoacetate + H+ => acetone + CO2 (EC 4.1.1.4; ACETOACETATE-DECARBOXYLASE-RXN)
   enzyme: acetoacetate decarboxylase, gene not recorded
   enzyme: acetoacetate decarboxylase [Clostridium acetobutylicum], encoded by adc (CA_P0165); inhibited by dodecyl sulfate, 2-oxopropane sulfonate (competitive), hydrogen cyanide, borohydride, acetonylphosphonate (competitive), p-chloromercuriphenylsulfonate, benzoylacetone, acetylacetone, acetylpyruvate (competitive), 5-nitrosalicylaldehyde, 2,4-dinitrophenyl propionate
   follows step 3

Genes (28): PS417_10515, ACAT1, mvaE, thlA1, phbA, bktB, Msed_0656, atoB, phaA, ACAT2, thl, Mpe_A3367, ERG10, AACT2, AACT1, HMGCS1, HMGCS2, mvaS, Hcs1, hmgS, BAP1, hmgB, mvaB, HMGCL, liuE, BDH2, BDH1, adc
